Klrc2: innate immunity interactions
Curated in InnateDB. Organism: Mus musculus.

Stat4 interacts with Klrc2 (transcriptional regulation; Klrc2 dna). chromatin immunoprecipitation array, CD4-positive helper T cell, PMID 19710469